EC 1.5.1.7, saccharopine dehydrogenase (NAD+, L-lysine-forming) (SABIO-RK enzyme)
Other names: N6-(L-1,3-dicarboxypropyl)-L-lysine:NAD+ oxidoreductase (L-lysine-forming); lysine-2-oxoglutarate reductase; dehydrogenase, saccharopine (nicotinamide adenine dinucleotide, lysine forming); epsilon-N-(L-glutaryl-2)-L-lysine:NAD oxidoreductase (L-lysine forming); N6-(glutar-2-yl)-L-lysine:NAD oxidoreductase (L-lysine-forming); 6-N-(L-1,3-dicarboxypropyl)-L-lysine:NAD+ oxidoreductase (L-lysine-forming)
Class: Oxidoreductases > Acting on the CH-NH group of donors > With NAD(+) or NADP(+) as acceptor

Reactions measured:
- NAD+ + H2O + N6-(L-1,3-Dicarboxypropyl)-L-lysine <-> NADH + H+ + L-Lysine + 2-Oxoglutarate